Kangen-karyu
Sus scrofa, Comparative Toxicogenomics Database, MeSH C468270

Interactions in context:
- Kangen-karyu inhibits the reaction [Glucose results in increased expression of NOS2 protein] (PMID 16949779)
- Kangen-karyu inhibits the reaction [Glucose results in increased expression of PTGS2 protein] (PMID 16949779)

Effects on cell and tissue processes:
- Kangen-karyu inhibits the reaction [Glucose results in increased positive regulation of cell death], in LLC-PK1 Cells (PMID 16949779)
- Kangen-karyu inhibits the reaction [Glucose results in increased positive regulation of NIK/NF-kappaB signaling], in LLC-PK1 Cells (PMID 16949779)
- Kangen-karyu inhibits the reaction [Glucose results in increased positive regulation of nitric oxide biosynthetic process], in LLC-PK1 Cells (PMID 16949779)
- Kangen-karyu inhibits the reaction [Glucose results in increased positive regulation of superoxide anion generation], in LLC-PK1 Cells (PMID 16949779)
